Flowering under drought stress

Organism: Oryza sativa
Source: Plant Reactome R-OSA-9928785

Parent pathway: Responses to stimuli: abiotic stimuli and stresses
Contains the pathways:
- Severe drought
- Mild drought

Members (sub-pathways included) (20): BZIP12, BZIP23, BZIP46, EHD1, EHD2, GF14C, GHD7, GI, HD1, HD3A, HD3B, MADS50, Os01g0658900, Os09g0540800, Os11g0117400, Os11g0152500, PHYB, PRR1, PRR37, RFT1